Organism: Rattus norvegicus
Source: PhosphoSitePlus regulatory sites

Modified sites with a known effect (1):
- T94 phosphorylation: SSTDGSCtVRWENKT | domain Tctex-1 | function: molecular association, regulation | PMID 15992542

Protein: Dynlt1 (dynein light chain Tctex-type 1)
Protein type: Microtubule-binding; Motility/polarity/chemotaxis; Motor
UniProt: Q9Z336
